Reaction: dTDP-2,6-dideoxy-D-glycero-hex-2-enos-4-ulose (MNXM162672) + 2 H(+) (MNXM1) = dTDP 1-ester with (6S)-5,6-dihydro-4-hydroxy-6-methyl-5-oxo-2H-pyran (MNXM5141)
Mass and charge balanced.

The same reaction in each source database:
- ModelSEED: dTDP 1-ester with (6R)-5,6-dihydro-4-hydroxy-6-methyl-5-oxo-2H-pyran = dTDP 1-ester with (6S)-5,6-dihydro-4-hydroxy-6-methyl-5-oxo-2H-pyran

Names: R06440

Source identifiers: ModelSEED rxn04302
MetaNetX MNXR142092
